Variant: AUH deficiency
KEGG variant 549v1, Homo sapiens
Type: 
Gene: AUH  AU RNA binding methylglutaconyl-CoA hydratase

## Variations
mutations; OmimVar: 600529

## Networks
Valine, leucine and isoleucine degradation (nt06024)

## Diseases
3-Methylglutaconic aciduria (H00754)

## References
IJlst L et al. 3-Methylglutaconic aciduria type I is caused by mutations in AUH. Am J Hum Genet 71:1463-6 (2002) PMID:12434311
